MNXR187912: reaction in the MetaNetX namespace

Reaction: (9Z)-octadecenoyl-CoA (MNXM1364155) + RH (MNXM730255) = a (9Z)-octadecenoyl-containing glycerolipid (MNXM65474) + CoA (MNXM727276)
Not balanced or not checked.
Compounds:
- (9Z)-octadecenoyl-CoA (MNXM1364155; chebi:57387), C39H64N7O17P3S, charge -4, SMILES CCCCCCCC/C=C\CCCCCCCC(=O)SCCNC(=O)CCNC(=O)[C@H](O)C(C)(C)COP(=O)([O-])OP(=O)([O-])OC[C@H]1O[C@@H](N2C=NC3=C2N=CN=C3N)[C@H](O)[C@@H]1OP(=O)([O-])[O-]
- RH (MNXM730255; seedM:cpd11855), *, charge 0, SMILES [*]
- a (9Z)-octadecenoyl-containing glycerolipid (MNXM65474; chebi:88240), C18H33O*, charge 0, SMILES [*]C(=O)CCCCCCC/C=C\CCCCCCCC
- CoA (MNXM727276; chebi:57287), C21H32N7O16P3S, charge -4, SMILES CC(C)(COP(=O)([O-])OP(=O)([O-])OC[C@H]1O[C@@H](N2C=NC3=C2N=CN=C3N)[C@H](O)[C@@H]1OP(=O)([O-])[O-])[C@@H](O)C(=O)NCCC(=O)NCCS

The same reaction in each source database:
- ModelSEED rxn48292: RH + cis-octadec-9-enoyl-coa = CoA + Oleoyl-groups
